Unlikely Partnership Between LRRK2 and Alpha-Synuclein in Parkinson’s Disease
The Unlikely Partnership Between LRRK2 and α-Synuclein in Parkinson’s Disease. Noémie Cresto, et al. Eur J Neurosci. ;49(3):339-363. PMC6391223, F1

LRRK2 could have an impact on α-syn release (grey numbers) as well as on its relocalization (black numbers) leading to a cell-cell transmission of the pathology and to an increase of the aggregation through an excess of α-syn in the cytosolic pool (grey part). Three mechanisms seem to be impacted: the mitochondrial biology (blue part), the autophagic system (orange part) and the inflammation (violet part). Both LRRK2 and α-syn are known to play a role in mitochondrial biology through Drp1 (blue number) in favor of a mitochondrial fragmentation leading to mitophagy and cell death. Inside the cell, α-syn aggregates are mainly degraded by the autophagic-lysosomal pathway, which is one of the major protein breakdown systems (orange part). LRRK2 was found to decrease the activity of Rab7, which is implicated in the maturation of the autophagosome and thus blocking the degradation of the α-syn aggregates. Outside the cell, α-syn aggregates are captured by microglia to be degraded. One hypothesis is that LRRK2 could alter the machinery of phagocytosis leading to an accumulation of extracellular aggregates.

Possible Mus musculus genes, matched automatically to the figure's text: Lrrk2, Impact, Rab7, gs, Gs, Pd
